NEDD8-conjugating enzyme UBE2F (gene UBE2F, UniProt Q969M7, HMDBP09265, locus 2q37.3); also called NEDD8 carrier protein UBE2F, NEDD8 protein ligase UBE2F, NEDD8-conjugating enzyme 2, Ubiquitin-conjugating enzyme E2 F

Organism: Homo sapiens
Type: enzyme
EC: 2.3.2.34
General function: Involved in acid-amino acid ligase activity
Specific function: Accepts the ubiquitin-like protein NEDD8 from the UBA3-NAE1 E1 complex and catalyzes its covalent attachment to other proteins. The specific interaction with the E3 ubiquitin ligase RBX2, but not RBX1, suggests that the RBX2-UBE2F complex neddylates specific target proteins, such as CUL5.
Domains: UQ_con (PF00179)

Reactions
Adenosine triphosphate + NEDD8 + protein lysine = Adenosine monophosphate + Pyrophosphate + protein N-NEDD8yllysine (experimental data)

Pathways
protein neddylation; Ubiquitin mediated proteolysis (map04120)

Associated metabolites
Adenosine monophosphate; Pyrophosphate; Adenosine triphosphate; Phosphate

Gene Ontology
Biological process: protein neddylation
Function: small conjugating protein ligase activity; acid-amino acid ligase activity; ligase activity, forming carbon-nitrogen bonds; ligase activity; catalytic activity
Molecular function: ATP binding; NEDD8 ligase activity
Process: regulation of macromolecule metabolic process; metabolic process; regulation of metabolic process; macromolecule metabolic process; regulation of biological process; macromolecule modification; protein modification process; post-translational protein modification; biological regulation; regulation of protein metabolic process

References
PMID 14702039, PMID 15815621, PMID 15489334, PMID 19608861, PMID 19250909